Kinetic measurements of one enzymatic reaction
Plasmodium falciparum: protein acetyllysine N-acetyltransferase (EC 2.3.1.286), PF3D7_1105000 (Q8IIV2), Sir2A (Q8IE47). Source: Plasmodium falciparum Sir2 is an NAD+-dependent deacetylase and an acetyllysine-dependent and acetyllysine-independent NAD+ glycohydrolase (PMID 18729382).
  - forward direction; rate law Michaelis-Menten; recombinant; 30 °C; concentration(NAD+) 0.0004 M, kcat 0.0022 ± 0.0001 s^-1, concentration(acetylated Histone H4-peptide) 0 to 0.0008 M, Km(acetylated Histone H4-peptide) 0.000137 ± 2.9e-05 M, concentration(unknown compound) 2e-06 to 4e-06 M

Reaction: NAD+ + H2O + acetylated Histone H4-peptide <-> Nicotinamide + ADPribose + acetylated Histone H4-peptide (SABIO-RK)